Gap Junction–Mediated Transport of Metabolites Between Stem Cells and Vascular Endothelial Cells
Gap Junction–Mediated Transport of Metabolites Between Stem Cells and Vascular Endothelial Cells. Yuko Ogawa, et al. Cell Transplant. 2022 Jan-Dec;31:09636897221136151. PMC9679345, F2

Central metabolic pathway map and comparative visualization of involved metabolites. CD34+ HSCs showed the highest levels of glycolytic intermediates among the four cell groups. Black font indicates detected substances, and gray font indicates not detected in any of the four cell types. Results were expressed as ean ± standard error of mean (SEM) (n = 6). Black font indicates detected substances and gray font indicates not detected in all four cell types. AcCoA: Acetyl-CoA; ADP: adenosine diphosphate; Ala: alanine; AMP: adenosine monophosphate; Arg: arginine; Asn: asparagine; Asp: aspartic acid; ATP: alanine triphosphate; Cys: cystein; GDP: guanosine diphosphate; Gln: glutamine; Glu: glutamic acid; GTP: guanosine triphosphate; His: histidine; Ile: isoleucine; Leu: leucine; Lys: lysine; N.D.: not detected; NAD+/NADH: nicotinamide adenine dinucleotide; Phe: phenylalanine; Pro: proline; Ser: serine; Thr: threonine; Trp: tryptophan; Tyr: tyrosine.* indicates statistical significance: *P < 0.05; **P < 0.01; ***P < 0.001.

Candidate Homo sapiens genes, from OCR of the figure and alias matching: MAL, NOG, MEI1, AN, MOG, CD34, MSC
Candidate Mus musculus genes, from OCR of the figure and alias matching: Mal, Nog, Mei1, nd, Mog, Cd34, Msc
